marcksa (ZFIN:ZDB-GENE-050522-145)
GO-CAM causal activity model. Organism: Danio rerio.

Annotated activities:
- marcksa acts causally upstream of or within cartilage development [mutant phenotype: PMID 27554589]
- marcksa acts causally upstream of or within central nervous system development [mutant phenotype: PMID 27554589]
- marcksa acts causally upstream of or within retina layer formation [mutant phenotype: PMID 21809467]
- marcksa acts causally upstream of or within neural retina development [mutant phenotype: PMID 27554589]
- marcksa acts causally upstream of or within skeletal muscle cell differentiation [mutant phenotype: PMID 21809467]
- marcksa acts causally upstream of or within respiratory system development [mutant phenotype: PMID 21809467]
- marcksa acts causally upstream of or within brain development [mutant phenotype: PMID 21809467]